Organism: Bos taurus
Type: enzyme
General function: Energy production and conversion
Specific function: Core subunit of the mitochondrial membrane respiratory chain NADH dehydrogenase (Complex I) that is believed to belong to the minimal assembly required for catalysis. Complex I functions in the transfer of electrons from NADH to the respiratory chain. The immediate electron acceptor for the enzyme is believed to be ubiquinone.

Associated metabolites
Ubiquinol; QH2; NADH; Ubiquinone; Ubiquinol-6

Protein: NADH-ubiquinone oxidoreductase chain 3 (gene ND3, UniProt Q6QTG4, BMDBP00351)